Possible Homo sapiens genes, matched automatically to the figure's text: SYP, THY1, SNCG, SNCA, TH, PIN1, EN1, SNCB
Possible Mus musculus genes, matched automatically to the figure's text: Syp, Thy1, Sncg, Snca, Th, Pin1, En1, Sncb

Caption: Interactions of known PD genes (marked yellow) with the priority genes of this study. Expression value overlay: red indicates up- regulation and blue indicates down-regulation in PD nigra. An online version of this figure with hyperlinks and an overlay of significance values is provided as SI_Figure_7. Cellular layout, display by effect (ResNet)
Paper: Towards a pathway definition of Parkinson’s disease: a complex disorder with links to cancer, diabetes and inflammation. Linda B. Moran, et al. Neurogenetics. 2008 Feb;9(1):1-13. PMC2238789, F5
Pathway figure: Interactions of known PD genes (marked yellow) with the priority genes of this study
